Organism: Canis lupus familiaris (Dog) (Canis familiaris)

Sub-pathway: D-glyceraldehyde 3-phosphate and glycerone phosphate from D-glucose
Step 3 of 4: ATP-dependent 6-phosphofructokinase, muscle type, gene PFKM, UniProt P52784, EC 2.7.1.11
  beta-D-fructose 6-phosphate + ATP => beta-D-fructose 1,6-bisphosphate + ADP + H(+) [RHEA:16109]
  Cofactors: Mg(2+)
  Regulation: Allosterically activated by ADP, AMP, or fructose 2,6-bisphosphate, and allosterically inhibited by ATP or citrate.
  Location: Cytoplasm
  Function: Catalyzes the phosphorylation of D-fructose 6-phosphate to fructose 1,6-bisphosphate by ATP, the first committing step of glycolysis.
  Evidence for the pathway: by sequence model

Sub-pathway: D-glyceraldehyde 3-phosphate from glycerone phosphate
Step 1 of 1: Triosephosphate isomerase, gene TPI1, UniProt P54714, EC 5.3.1.1, 4.2.3.3
  dihydroxyacetone phosphate = methylglyoxal + phosphate [RHEA:17937]
  D-glyceraldehyde 3-phosphate <=> dihydroxyacetone phosphate [RHEA:18585]
  Location: Cytoplasm
  Function: Triosephosphate isomerase is an extremely efficient metabolic enzyme that catalyzes the interconversion between dihydroxyacetone phosphate (DHAP) and D-glyceraldehyde-3-phosphate (G3P) in glycolysis and gluconeogenesis.
  Function: It is also responsible for the non-negligible production of methylglyoxal a reactive cytotoxic side-product that modifies and can alter proteins, DNA and lipids.
  Evidence for the pathway: by sequence model

Sub-pathway: pyruvate from D-glyceraldehyde 3-phosphate
Step 1 of 5: Glyceraldehyde-3-phosphate dehydrogenase, gene GAPDH, UniProt Q28259, EC 1.2.1.12, 2.6.99.-
  D-glyceraldehyde 3-phosphate + phosphate + NAD(+) <=> (2R)-3-phospho-glyceroyl phosphate + NADH + H(+) [RHEA:10300]
  S-nitroso-L-cysteinyl-[GAPDH] + L-cysteinyl-[protein] => L-cysteinyl-[GAPDH] + S-nitroso-L-cysteinyl-[protein] [RHEA:66684]
  D-erythrose 4-phosphate + phosphate + NAD(+) = (2R,3R)-1,4-bisphosphoerythronate + NADH + H(+) [RHEA:86563]
  Regulation: Glyceraldehyde-3-phosphate dehydrogenase activity is inhibited by fumarate, via the formation of S-(2-succinyl)cysteine residues.
  Location: Cytoplasm, cytosol. Cytoplasm, cytoskeleton. Nucleus
  Function: Catalyzes the conversion of D-glyceraldehyde 3-phosphate (G3P) into 3-phospho-D-glyceroyl phosphate in glycolysis and the reverse reaction in gluconeogenesis (By similarity). Also catalyzes the side reaction which converts D-erythrose 4-phosphate to 1,4-bisphosphoerythronate with 3500-fold lower catalytic efficiency than it displays with G3P (By similarity). 1,4-bisphosphoerythronate is subsequently converted to 4-phosphoerythronate which can be dephosphorylated by PGP, preventing the accumulation of high 4-phosphoerythronate levels which would otherwise inhibit the pentose phosphate pathway (By similarity). Shows nitrosylase activity, thereby playing a role in nuclear functions (By similarity). Modulates the organization and assembly of the cytoskeleton. Facilitates the CHP1-dependent microtubule and membrane associations through its ability to stimulate the binding of CHP1 to microtubules (By similarity). Component of the GAIT (gamma interferon-activated inhibitor of translation) complex which mediates interferon-gamma-induced transcript-selective translation inhibition in inflammation processes. Upon interferon-gamma treatment assembles into the GAIT complex which binds to stem loop-containing GAIT elements in the 3'-UTR of diverse inflammatory mRNAs (such as ceruplasmin) and suppresses their translation. Also plays a role in innate immunity by promoting TNF-induced NF-kappa-B activation and type I interferon production, via interaction with TRAF2 and TRAF3, respectively (By similarity). Participates in nuclear events including transcription, RNA transport, DNA replication and apoptosis. Nuclear functions are probably due to the nitrosylase activity that mediates cysteine S-nitrosylation of nuclear target proteins such as SIRT1, HDAC2 and PRKDC (By similarity).
Step 5 of 5: Pyruvate kinase PKLR, gene PKLR, UniProt Q29536, EC 2.7.1.40
  phosphoenolpyruvate + ADP + H(+) => pyruvate + ATP [RHEA:18157]
  (S)-lactate + ATP = (2S)-2-phospholactate + ADP + H(+) [RHEA:86567]
  Cofactors: Mg(2+), Mn(2+), K(+)
  Regulation: Allosterically activated by fructose 1,6-bisphosphate.
  Evidence for the pathway: by similarity

Pathway: glycolysis (carbohydrate degradation) in Canis lupus familiaris (Dog) (Canis familiaris).
